phloroglucinol reductase
Rhea reaction RHEA:10080

Enzyme classification: EC 1.3.1.57, phloroglucinol reductase
Equation: dihydrophloroglucinol + NADP(+) = 1,3,5-trihydroxybenzene + NADPH
Left side:
- dihydrophloroglucinol [dihydrophloroglucinol(1−)]: CHEBI:77638; formula C6H7O3, charge -1; SMILES O=C1C=C([O-])CC(O)C1
- NADP(+) [NADP(3−)]: CHEBI:58349; formula C21H25N7O17P3, charge -3; SMILES NC(=O)c1ccc[n+]([C@@H]2O[C@H](COP(=O)([O-])OP(=O)([O-])OC[C@H]3O[C@@H](n4cnc5c(N)ncnc54)[C@H](OP(=O)([O-])[O-])[C@@H]3O)[C@@H](O)[C@H]2O)c1
Right side:
- 1,3,5-trihydroxybenzene [phloroglucinol]: CHEBI:16204; formula C6H6O3, charge 0; SMILES Oc1cc(O)cc(O)c1
- NADPH [NADPH(4−)]: CHEBI:57783; formula C21H26N7O17P3, charge -4; SMILES NC(=O)C1=CN([C@@H]2O[C@H](COP(=O)([O-])OP(=O)([O-])OC[C@H]3O[C@@H](n4cnc5c(N)ncnc54)[C@H](OP(=O)([O-])[O-])[C@@H]3O)[C@@H](O)[C@H]2O)C=CC1
Reaction SMILES (left to right): O=C1C=C([O-])CC(O)C1.NC(=O)C1=CC=C[N+]([C@@H]2O[C@H](COP(=O)([O-])OP(=O)([O-])OC[C@H]3O[C@@H](N4C=NC5=C4N=CN=C5N)[C@H](OP(=O)([O-])[O-])[C@@H]3O)[C@@H](O)[C@H]2O)=C1>>OC1=CC(O)=CC(O)=C1.NC(=O)C1=CN([C@@H]2O[C@H](COP(=O)([O-])OP(=O)([O-])OC[C@H]3O[C@@H](N4C=NC5=C4N=CN=C5N)[C@H](OP(=O)([O-])[O-])[C@@H]3O)[C@@H](O)[C@H]2O)C=CC1
Status: approved, chemically balanced.
Gene Ontology function: GO:0018510 phloroglucinol reductase activity
Cross-references: KEGG R05308; MetaCyc R5-RXN

Enzymes curated in Swiss-Prot (1 proteins, 1 organisms):
- Eubacterium oxidoreducens: SAMN02910417_01454, Phloroglucinol reductase (P57793; physiological direction left-to-right and right-to-left; experimental; PMID:2925649)

Literature: PMID:8423143, PMID:2925649, PMID:39028195
